MicroRNA-214 suppresses oxidative stress in diabetic nephropathy via the ROS/Akt/mTOR signaling pathway by UCP2
miRNA-214 suppresses oxidative stress in diabetic nephropathy via the ROS/Akt/mTOR signaling pathway and uncoupling protein 2. Shufang Yang, et al. Exp Ther Med. 2019 May;17(5):3530-3538. PMC6447795, F6

MicroRNA-214 suppresses oxidative stress in diabetic nephropathy via the ROS/Akt/mTOR signaling pathway by UCP2. ROS, reactive oxygen species; mTOR, mammalian target of rapamycin; UCP2, uncoupling protein 2.

Candidate Homo sapiens genes, from OCR of the figure and alias matching: UCP2, AKT1, MTOR, AKT2, AKT3
